MNXR118170: 1,2,4-benzenetriol synthase

Reaction: hydroquinone = benzene-1,2,4-triol
Not balanced or not checked.
Compounds:
- hydroquinone (MNXM376; chebi:17594), C6H6O2, charge 0, SMILES OC1=CC=C(O)C=C1
- benzene-1,2,4-triol (MNXM722; chebi:16971), C6H6O3, charge 0, SMILES OC1=CC=C(O)C(O)=C1

The same reaction in each source database:
- MetaCyc RXN-13561 (1,2,4-benzenetriol synthase): hydroquinone => hydroxyquinol
- ModelSEED rxn42856 (1,2,4-benzenetriol synthase): Quinol = Hydroxyquinol
